Curated chemical-gene interactions, Comparative Toxicogenomics Database (part 13 of 19)
Organism: Rattus norvegicus

- Curcumin inhibits the reaction [[[the compound Chloride results in increased abundance of the compound] which results in decreased catalase activity] which results in decreased activity of CAT protein], in Testis (PMID 38841432)
- Gallic Acid inhibits the reaction [[the compound results in decreased catalase activity] which results in decreased activity of CAT protein], in Heart Ventricles (PMID 34237468)
- Gallic Acid inhibits the reaction [[the compound results in decreased catalase activity] which results in decreased activity of CAT protein], in Liver (PMID 37886005)
- morin inhibits the reaction [the compound results in decreased catalase activity], in Liver (PMID 38238535)
- morin inhibits the reaction [[the compound results in decreased catalase activity] which results in decreased activity of CAT protein], in Liver (PMID 38238535)
- Quercetin inhibits the reaction [[the compound results in decreased catalase activity] which results in decreased activity of CAT protein], in Liver (PMID 35714484)
- wogonin inhibits the reaction [[[the compound Chloride results in increased abundance of the compound] which results in decreased catalase activity] which results in decreased activity of CAT protein], in Testis (PMID 32781062)
- wogonin inhibits the reaction [[[[the compound Chloride results in increased abundance of the compound] which results in increased detection of oxidative stress] which results in decreased catalase activity] which results in decreased activity of CAT protein], in Testis (PMID 32781062)
- Acetylcysteine inhibits the reaction [[the compound Chloride results in increased abundance of the compound] which results in increased cell chemotaxis], in Liver, Cell Line (PMID 33188856)
- [the compound Chloride results in increased abundance of the compound] which results in increased cell chemotaxis, in Liver, Cell Line (PMID 33188856)
- [2-(4-morpholinyl)-8-phenyl-4H-1-benzopyran-4-one inhibits the reaction [the compound results in increased phosphorylation of AKT1 protein]] which results in increased cell death, in Kidney Tubules, Proximal, Cell Line (PMID 27658547)
- 2-(4-morpholinyl)-8-phenyl-4H-1-benzopyran-4-one promotes the reaction [the compound results in increased cell death], in Kidney Tubules, Proximal, Cell Line (PMID 27658547)
- ATG5 protein affects the reaction [the compound results in increased cell death], in Kidney Tubules, Proximal, Cell Line (PMID 27658547)
- the compound affects cell death, in Liver, Cell Line, Tumor (PMID 23578882)
- the compound results in increased cell death, in Kidney Tubules, Proximal, Cell Line (PMID 27658547)
- HMOX1 protein affects the reaction [the compound results in increased cell death], in Kidney Tubules, Proximal, Cell Line (PMID 27658547)
- Hydrogen Peroxide promotes the reaction [the compound affects cell death], in Liver, Cell Line, Tumor (PMID 23578882)
- Lithium Chloride promotes the reaction [the compound results in increased cell death], in Kidney Tubules, Proximal, Cell Line (PMID 27658547)
- rottlerin promotes the reaction [the compound results in increased cell death], in Kidney Tubules, Proximal, Cell Line (PMID 27658547)
- the compound results in increased cell migration, in Liver, Cell Line (PMID 28315714)
- Decitabine inhibits the reaction [the compound results in increased cell migration], in Liver, Cell Line (PMID 28315714)
- [2-(4-morpholinyl)-8-phenyl-4H-1-benzopyran-4-one inhibits the reaction [the compound results in increased phosphorylation of AKT1 protein]] which results in decreased cell population proliferation, in Kidney Tubules, Proximal, Cell Line (PMID 27658547)
- 2-(4-morpholinyl)-8-phenyl-4H-1-benzopyran-4-one promotes the reaction [the compound results in decreased cell population proliferation], in Kidney Tubules, Proximal, Cell Line (PMID 27658547)
- Acetylcysteine inhibits the reaction [the compound results in increased cell population proliferation], in Astrocytes (PMID 34816377)
- Acetylcysteine inhibits the reaction [the compound results in increased cell population proliferation], in Oligodendroglia (PMID 34816377)
- [the compound Chloride results in increased abundance of the compound] which results in decreased cell population proliferation, in Islets of Langerhans (PMID 38712533)
- [the compound Chloride results in increased abundance of the compound] which results in decreased cell population proliferation, in Spermatozoa (PMID 32781062)
- the compound results in decreased cell population proliferation, in Kidney Tubules, Proximal, Cell Line, Transformed (PMID 25388156)
- the compound results in decreased cell population proliferation, in Osteoblasts, Cells, Cultured (PMID 25643798)
- the compound results in decreased cell population proliferation, in Cerebral Cortex, Neurons (PMID 25955216)
- the compound results in decreased cell population proliferation, in Adrenal Medulla, Cell Line, Tumor (PMID 23880342)
- the compound results in decreased cell population proliferation, in Liver, Fibroblasts, Cell Line (PMID 23577223)
- the compound results in decreased cell population proliferation, in Kidney Tubules, Proximal, Cell Line (PMID 27658547)
- the compound results in decreased cell population proliferation, in Kidney, Epithelial Cells, Cell Line (PMID 33857584)
- the compound results in increased cell population proliferation, in Liver, Cell Line (PMID 28315714)
- the compound results in increased cell population proliferation, in Oligodendroglia (PMID 34816377)
- the compound results in increased cell population proliferation, in Astrocytes (PMID 34816377)
- Chloroquine promotes the reaction [the compound results in decreased cell population proliferation], in Adrenal Medulla, Cell Line, Tumor (PMID 23880342)
- Lithium Chloride promotes the reaction [the compound results in decreased cell population proliferation], in Kidney Tubules, Proximal, Cell Line (PMID 27658547)
- MIR363 mRNA promotes the reaction [the compound results in decreased cell population proliferation], in Kidney, Epithelial Cells, Cell Line (PMID 33857584)
- Sirolimus inhibits the reaction [the compound results in decreased cell population proliferation], in Cerebral Cortex, Neurons (PMID 25955216)
- Sirolimus inhibits the reaction [the compound results in decreased cell population proliferation], in Adrenal Medulla, Cell Line, Tumor (PMID 23880342)
- wogonin inhibits the reaction [[the compound Chloride results in increased abundance of the compound] which results in decreased cell population proliferation], in Spermatozoa (PMID 32781062)
- [the compound Chloride results in increased abundance of the compound] which results in decreased cell redox homeostasis, in Kidney (PMID 37244046)
- Cholecalciferol inhibits the reaction [[the compound Chloride results in increased abundance of the compound] which results in decreased cell redox homeostasis], in Kidney (PMID 37244046)
- [the compound Chloride results in increased abundance of the compound] which affects cellular calcium ion homeostasis, in Fetus, Osteoblasts, Cells, Cultured, Intracellular Space (PMID 32599263)
- [the compound Chloride results in increased abundance of the compound] which affects cellular calcium ion homeostasis, in Erythrocytes (PMID 26089033)
- [[the compound Chloride results in increased abundance of the compound] which affects cellular calcium ion homeostasis] which results in increased abundance of Calcium, in Erythrocytes (PMID 26089033)
- CASR protein affects the reaction [[the compound Chloride results in increased abundance of the compound] which affects cellular calcium ion homeostasis], in Fetus, Osteoblasts, Cells, Cultured, Intracellular Space (PMID 32599263)
- Grape Seed Proanthocyanidins inhibits the reaction [[[the compound Chloride results in increased abundance of the compound] which affects cellular calcium ion homeostasis] which results in increased abundance of Calcium], in Erythrocytes (PMID 26089033)
- the compound affects cellular iron ion homeostasis, in Kidney, Cell Line, Transformed (PMID 39025289)
- the compound affects cellular iron ion homeostasis, in Kidney Tubules, Proximal, Cells, Cultured (PMID 38255838)
- [the compound affects cellular iron ion homeostasis] which results in decreased abundance of Iron, in Kidney Tubules, Proximal, Cells, Cultured (PMID 38255838)
- [the compound affects cellular iron ion homeostasis] which results in increased abundance of Iron, in Kidney, Cell Line, Transformed (PMID 39025289)
- [the compound Chloride results in increased abundance of the compound] which affects cellular iron ion homeostasis, in Erythrocytes (PMID 26089033)
- [[the compound Chloride results in increased abundance of the compound] which affects cellular iron ion homeostasis] which results in increased abundance of Iron, in Erythrocytes (PMID 26089033)
- Deferoxamine inhibits the reaction [[the compound affects cellular iron ion homeostasis] which results in increased abundance of Iron], in Kidney, Cell Line, Transformed (PMID 39025289)
- ferrostatin-1 inhibits the reaction [[the compound affects cellular iron ion homeostasis] which results in increased abundance of Iron], in Kidney, Cell Line, Transformed (PMID 39025289)
- Grape Seed Proanthocyanidins inhibits the reaction [[[the compound Chloride results in increased abundance of the compound] which affects cellular iron ion homeostasis] which results in increased abundance of Iron], in Erythrocytes (PMID 26089033)
- MitoTEMPO inhibits the reaction [[the compound affects cellular iron ion homeostasis] which results in increased abundance of Iron], in Kidney, Cell Line, Transformed (PMID 39025289)
- zinc protoporphyrin inhibits the reaction [[the compound affects cellular iron ion homeostasis] which results in increased abundance of Iron], in Kidney, Cell Line, Transformed (PMID 39025289)
- the compound results in increased cellular lipid catabolic process, in Heart (PMID 21787725)
- 1,2-bis(2-aminophenoxy)ethane N,N,N',N'-tetraacetic acid acetoxymethyl ester inhibits the reaction [[the compound Chloride results in increased abundance of the compound] which results in decreased cellular metabolic process], in Cerebral Cortex, Neurons, Cells, Cultured (PMID 33617915)
- 4-phenylbutyric acid inhibits the reaction [[the compound Chloride results in increased abundance of the compound] which results in decreased cellular metabolic process], in Liver, Cell Line, Transformed (PMID 38001299)
- acetovanillone inhibits the reaction [the compound results in decreased cellular metabolic process], in Kidney Tubules, Proximal, Cell Line, Transformed (PMID 38289529)
- Acetylcysteine inhibits the reaction [the compound results in decreased cellular metabolic process], in Kidney Tubules, Proximal, Cells, Cultured (PMID 38255838)
- Acetylcysteine inhibits the reaction [the compound results in decreased cellular metabolic process], in Kidney, Cell Line, Transformed (PMID 38255838)
- AKT activator SC79 inhibits the reaction [gamma-glutamylcysteine inhibits the reaction [[the compound Chloride results in increased abundance of the compound] which results in decreased cellular metabolic process]], in PC12 Cells (PMID 34767868)
- alpha-Tocopherol inhibits the reaction [the compound results in decreased cellular metabolic process], in Kidney Tubules, Proximal, Cell Line, Transformed (PMID 38289529)
- Anisomycin inhibits the reaction [gamma-glutamylcysteine inhibits the reaction [[the compound Chloride results in increased abundance of the compound] which results in decreased cellular metabolic process]], in PC12 Cells (PMID 34767868)
- [the compound Chloride results in increased abundance of the compound] which results in decreased cellular metabolic process, in Fetus, Skull, Osteoblasts, Cells, Cultured (PMID 33031904)
- [the compound Chloride results in increased abundance of the compound] which results in decreased cellular metabolic process, in Cerebral Cortex, Neurons, Cells, Cultured (PMID 33617915)
- [the compound Chloride results in increased abundance of the compound] which results in decreased cellular metabolic process, in Kidney Tubules, Proximal, Epithelial Cells, Cell Line (PMID 29298499)
- [the compound Chloride results in increased abundance of the compound] which results in decreased cellular metabolic process, in Kidney, Epithelial Cells, Cell Line (PMID 34695510)
- [the compound Chloride results in increased abundance of the compound] which results in decreased cellular metabolic process, in PC12 Cells (PMID 34558789, 34767868, 36527706)
- [the compound Chloride results in increased abundance of the compound] which results in decreased cellular metabolic process, in Fetus, Cerebral Cortex, Neurons, Cells, Cultured (PMID 36527706)
- [the compound Chloride results in increased abundance of the compound] which results in decreased cellular metabolic process, in Liver, Cell Line, Transformed (PMID 38001299)
- [the compound Chloride results in increased abundance of the compound] which results in increased cellular metabolic process, in Liver, Cell Line (PMID 33188856)
- [[the compound Chloride results in increased abundance of the compound] which results in increased cellular metabolic process] which results in decreased susceptibility to Etoposide, in Liver, Cell Line (PMID 33188856)
- [[the compound Chloride results in increased abundance of the compound] which results in increased cellular metabolic process] which results in decreased susceptibility to Paclitaxel, in Liver, Cell Line (PMID 33188856)
- the compound results in decreased cellular metabolic process, in Kidney, Epithelial Cells, Cell Line (PMID 33857584)
- the compound results in decreased cellular metabolic process, in Kidney, Cell Line, Transformed (PMID 38255838, 39025289)
- the compound results in decreased cellular metabolic process, in Kidney Tubules, Proximal, Cell Line, Transformed (PMID 38289529)
- the compound results in decreased cellular metabolic process, in Liver, Cell Line, Transformed (PMID 35714484)
- the compound results in decreased cellular metabolic process, in Testis, Spermatozoa (PMID 33453244)
- the compound results in decreased cellular metabolic process, in Kidney Tubules, Proximal, Cells, Cultured (PMID 38255838)
- Deferoxamine inhibits the reaction [the compound results in decreased cellular metabolic process], in Kidney, Cell Line, Transformed (PMID 39025289)
- Deferoxamine promotes the reaction [the compound results in decreased cellular metabolic process], in Kidney Tubules, Proximal, Cells, Cultured (PMID 38255838)
- Deferoxamine promotes the reaction [the compound results in decreased cellular metabolic process], in Kidney, Cell Line, Transformed (PMID 38255838)
- erastin promotes the reaction [the compound results in decreased cellular metabolic process], in Kidney Tubules, Proximal, Cells, Cultured (PMID 38255838)
- erastin promotes the reaction [the compound results in decreased cellular metabolic process], in Kidney, Cell Line, Transformed (PMID 38255838)
- ferrostatin-1 inhibits the reaction [the compound results in decreased cellular metabolic process], in Kidney, Cell Line, Transformed (PMID 39025289)
- gamma-glutamylcysteine inhibits the reaction [[the compound Chloride results in increased abundance of the compound] which results in decreased cellular metabolic process], in PC12 Cells (PMID 34767868)
- isoquercitrin inhibits the reaction [[the compound Chloride results in increased abundance of the compound] which results in decreased cellular metabolic process], in Liver, Cell Line, Transformed (PMID 38001299)
- MIR34A mRNA affects the reaction [[the compound Chloride results in increased abundance of the compound] which results in decreased cellular metabolic process], in PC12 Cells (PMID 34558789)
- NFE2L2 protein affects the reaction [[the compound Chloride results in increased abundance of the compound] which results in decreased cellular metabolic process], in Kidney, Epithelial Cells, Cell Line (PMID 34695510)
- pifithrin inhibits the reaction [[the compound Chloride results in increased abundance of the compound] which results in decreased cellular metabolic process], in Fetus, Skull, Osteoblasts, Cells, Cultured (PMID 33031904)
- Quercetin inhibits the reaction [the compound results in decreased cellular metabolic process], in Liver, Cell Line, Transformed (PMID 35714484)
- SRT1720 inhibits the reaction [[the compound Chloride results in increased abundance of the compound] which results in decreased cellular metabolic process], in Fetus, Cerebral Cortex, Neurons, Cells, Cultured (PMID 36527706)
- SRT1720 inhibits the reaction [[the compound Chloride results in increased abundance of the compound] which results in decreased cellular metabolic process], in PC12 Cells (PMID 36527706)
- tempol affects the reaction [the compound results in decreased cellular metabolic process], in Kidney Tubules, Proximal, Cell Line, Transformed (PMID 38289529)
- zinc protoporphyrin inhibits the reaction [the compound results in decreased cellular metabolic process], in Kidney, Cell Line, Transformed (PMID 39025289)
- Acetylcysteine inhibits the reaction [[[the compound Chloride results in increased abundance of the compound] which results in increased cellular response to DNA damage stimulus] which results in increased phosphorylation of H2AX protein], in Fetus, Skull, Osteoblasts, Cells, Cultured (PMID 33031904)
- Acetylcysteine inhibits the reaction [the compound results in increased cellular response to DNA damage stimulus], in Liver, Fibroblasts, Cell Line (PMID 23577223)
- [the compound Chloride results in increased abundance of the compound] which results in increased cellular response to DNA damage stimulus, in Fetus, Skull, Osteoblasts, Cells, Cultured (PMID 33031904)
- [[the compound Chloride results in increased abundance of the compound] which results in increased cellular response to DNA damage stimulus] which results in increased phosphorylation of H2AX protein, in Fetus, Skull, Osteoblasts, Cells, Cultured (PMID 33031904)
- the compound results in increased cellular response to DNA damage stimulus, in Liver, Fibroblasts, Cell Line (PMID 23577223)
- [the compound co-treated with acetovanillone] results in decreased cGMP biosynthetic process, in Serum (PMID 23703608)
- the compound results in increased cholesterol biosynthetic process, in Heart (PMID 23543441)
- myricetin inhibits the reaction [[Streptozocin co-treated with the compound] results in increased cholesterol biosynthetic process], in Urine (PMID 25240712)
- myricetin inhibits the reaction [[Streptozocin co-treated with the compound] results in increased cholesterol biosynthetic process], in Kidney (PMID 25240712)
- myricetin inhibits the reaction [[Streptozocin co-treated with the compound] results in increased cholesterol biosynthetic process], in Plasma (PMID 25240712)
- myricetin inhibits the reaction [[Streptozocin co-treated with the compound] results in increased cholesterol biosynthetic process], in Liver (PMID 25240712)
- Quercetin inhibits the reaction [the compound results in increased cholesterol biosynthetic process], in Heart (PMID 23543441)
- [Streptozocin co-treated with the compound] results in increased cholesterol biosynthetic process, in Liver (PMID 25240712)
- [Streptozocin co-treated with the compound] results in increased cholesterol biosynthetic process, in Plasma (PMID 25240712)
- [Streptozocin co-treated with the compound] results in increased cholesterol biosynthetic process, in Kidney (PMID 25240712)
- [[the compound Chloride co-treated with the compound] affects cholesterol metabolic process] which results in decreased abundance of Cholesterol, HDL, in Serum (PMID 36718047)
- [[the compound Chloride co-treated with the compound] affects cholesterol metabolic process] which results in increased abundance of Cholesterol, in Serum (PMID 36718047)
- [[the compound Chloride co-treated with the compound] affects cholesterol metabolic process] which results in increased abundance of Cholesterol, LDL, in Serum (PMID 36718047)
- [the compound Chloride results in increased abundance of the compound] which affects cholesterol metabolic process, in Serum (PMID 33280922, 36718047)
- [the compound Chloride results in increased abundance of the compound] which affects cholesterol metabolic process, in Leydig Cells, Cell Line, Tumor (PMID 35121256)
- [[the compound Chloride results in increased abundance of the compound] which affects cholesterol metabolic process] which results in decreased abundance of Cholesterol, in Leydig Cells, Cell Line, Tumor (PMID 35121256)
- [[the compound Chloride results in increased abundance of the compound] which affects cholesterol metabolic process] which results in decreased abundance of Cholesterol, HDL, in Serum (PMID 33280922)
- [[the compound Chloride results in increased abundance of the compound] which affects cholesterol metabolic process] which results in increased abundance of Cholesterol, in Serum (PMID 33280922)
- [[the compound Chloride results in increased abundance of the compound] which affects cholesterol metabolic process] which results in increased abundance of Cholesterol, LDL, in Serum (PMID 33280922)
- [[the compound Chloride results in increased abundance of the compound] which affects cholesterol metabolic process] which results in increased abundance of Cholesterol, VLDL, in Serum (PMID 33280922)
- CORO1A protein affects the reaction [[[the compound Chloride results in increased abundance of the compound] which affects cholesterol metabolic process] which results in decreased abundance of Cholesterol], in Leydig Cells, Cell Line, Tumor (PMID 35121256)
- dendropanoxide inhibits the reaction [[[the compound Chloride co-treated with the compound] affects cholesterol metabolic process] which results in increased abundance of Cholesterol], in Serum (PMID 36718047)
- dendropanoxide inhibits the reaction [[[the compound Chloride co-treated with the compound] affects cholesterol metabolic process] which results in increased abundance of Cholesterol, LDL], in Serum (PMID 36718047)
- Silymarin inhibits the reaction [[[the compound Chloride co-treated with the compound] affects cholesterol metabolic process] which results in decreased abundance of Cholesterol, HDL], in Serum (PMID 36718047)
- Silymarin inhibits the reaction [[[the compound Chloride co-treated with the compound] affects cholesterol metabolic process] which results in increased abundance of Cholesterol], in Serum (PMID 36718047)
- Silymarin inhibits the reaction [[[the compound Chloride co-treated with the compound] affects cholesterol metabolic process] which results in increased abundance of Cholesterol, LDL], in Serum (PMID 36718047)
- [Arsenic co-treated with the compound co-treated with Lead] results in decreased cognition, in Brain (PMID 25288670)
- [the compound Chloride results in increased abundance of the compound] which affects collagen fibril organization, in Ovary (PMID 33280922)
- [the compound Chloride results in increased abundance of the compound] which affects collagen fibril organization, in Uterus (PMID 33280922)
- [the compound Chloride results in increased abundance of the compound] which results in increased collagen fibril organization, in Adipose Tissue, White (PMID 38712533)
- [the compound Chloride results in increased abundance of the compound] which results in increased collagen fibril organization, in Liver (PMID 38712533)
- [the compound Chloride results in increased abundance of the compound] which results in increased collagen fibril organization, in Pancreas (PMID 38712533)
- [the compound Chloride results in increased abundance of the compound] which results in increased collagen fibril organization, in Thyroid Gland (PMID 38712533)
- [the compound affects intestinal absorption] which results in decreased copper ion transport, in Jejunum (PMID 32879253)
- [the compound affects intestinal absorption] which results in decreased copper ion transport, in Duodenum (PMID 32879253)
- [the compound Chloride results in increased abundance of the compound] which results in increased corticosterone secretion, in Fetus, Serum (PMID 35384129)
- [the compound Chloride results in increased abundance of the compound] which results in increased corticosterone secretion, in Serum (PMID 35384129)
- [Sodium Selenite results in increased abundance of Selenium] inhibits the reaction [[the compound Chloride results in increased abundance of the compound] which results in increased corticosterone secretion], in Fetus, Serum (PMID 35384129)
- [Sodium Selenite results in increased abundance of Selenium] inhibits the reaction [[the compound Chloride results in increased abundance of the compound] which results in increased corticosterone secretion], in Serum (PMID 35384129)
- [the compound Chloride results in increased abundance of the compound] which results in increased creatine kinase activity, in Muscle, Skeletal (PMID 38712533)
- the compound results in increased creatine kinase activity, in Serum (PMID 34237468)
- Gallic Acid inhibits the reaction [the compound results in increased creatine kinase activity], in Serum (PMID 34237468)
- bergenin inhibits the reaction [[the compound affects creatinine metabolic process] which results in increased abundance of Creatinine], in Serum (PMID 37949422)
- the compound affects creatinine metabolic process, in Serum (PMID 36052148, 37224935, 37949422)
- the compound affects creatinine metabolic process, in Kidney (PMID 37342552)
- [the compound affects creatinine metabolic process] which results in increased abundance of Creatinine, in Serum (PMID 36052148, 37224935, 37949422)
- [the compound affects creatinine metabolic process] which results in increased abundance of Creatinine, in Kidney (PMID 37342552)
- [the compound Chloride results in increased abundance of the compound] which affects creatinine metabolic process, in Serum (PMID 31639282, 35384154)
- [[the compound Chloride results in increased abundance of the compound] which affects creatinine metabolic process] which results in increased abundance of Creatinine, in Serum (PMID 31639282, 35384154)
- chrysin inhibits the reaction [[the compound affects creatinine metabolic process] which results in increased abundance of Creatinine], in Serum (PMID 37224935)
- Fatty Acids, Omega-3 inhibits the reaction [[[[nickel chloride results in increased abundance of Nickel] co-treated with [the compound Chloride results in increased abundance of the compound]] affects creatinine metabolic process] which results in increased abundance of Creatinine], in Serum (PMID 31639282)
- galangin inhibits the reaction [[[the compound Chloride results in increased abundance of the compound] which affects creatinine metabolic process] which results in increased abundance of Creatinine], in Serum (PMID 35384154)
- icariin inhibits the reaction [[the compound affects creatinine metabolic process] which results in increased abundance of Creatinine], in Serum (PMID 39197519)
- [[nickel chloride results in increased abundance of Nickel] co-treated with [the compound Chloride results in increased abundance of the compound]] affects creatinine metabolic process, in Serum (PMID 31639282)
- [[[nickel chloride results in increased abundance of Nickel] co-treated with [the compound Chloride results in increased abundance of the compound]] affects creatinine metabolic process] which results in increased abundance of Creatinine, in Serum (PMID 31639282)
- pinostrobin inhibits the reaction [[the compound affects creatinine metabolic process] which results in increased abundance of Creatinine], in Kidney (PMID 37342552)
- Quercetin inhibits the reaction [[the compound affects creatinine metabolic process] which results in increased abundance of Creatinine], in Serum (PMID 36052148)
- [cadmium nitrate results in increased abundance of the compound] which results in increased cysteine-type endopeptidase activity, in Hippocampus (PMID 28413886)
- [cadmium nitrate results in increased abundance of the compound] which results in increased cysteine-type endopeptidase activity, in Cerebral Cortex (PMID 28413886)
- [cadmium nitrate results in increased abundance of the compound] which results in increased cysteine-type peptidase activity, in Testis (PMID 31620823)
- Vitamin E inhibits the reaction [the compound results in increased cysteine-type peptidase activity], in Testis (PMID 31620823)
- the compound results in decreased cytochrome-c oxidase activity, in Kidney, Mitochondria (PMID 37342552)
- pinostrobin inhibits the reaction [the compound results in decreased cytochrome-c oxidase activity], in Kidney, Mitochondria (PMID 37342552)
- the compound results in increased cytoplasmic microtubule depolymerization, in Cerebral Cortex, Neurons, Cells, Cultured (PMID 26582496)
- Paclitaxel inhibits the reaction [the compound results in increased cytoplasmic microtubule depolymerization], in Cerebral Cortex, Neurons, Cells, Cultured (PMID 26582496)
- Acetylcysteine inhibits the reaction [[[the compound Chloride results in increased abundance of the compound] which affects detection of oxidative stress] which results in increased abundance of Malondialdehyde], in PC12 Cells (PMID 34767868)
- Acetylcysteine inhibits the reaction [[the compound results in increased detection of oxidative stress] which results in increased abundance of Malondialdehyde], in Brain (PMID 34816377)

Compound: Cadmium (MeSH D002104)
